Respiration (pathway)

ModelSEED model template for archaea, version 6. Each reaction is followed by the functional roles that bring it into a model.

O2 + 4 H+ + 4 Cytochrome c2+ => 2 H2O + 4 Cytochrome c3+ (rxn00058; conditional)
Citrate => Isocitrate (rxn00973; conditional)
NADP + H+ + Reducedferredoxin => NADPH + Oxidizedferredoxin (rxn05937; conditional)
NADP + Protein dithiol <=> NADPH + H+ + Protein disulfide (rxn06526; conditional)
  requires: Cytochrome c-type biogenesis protein DsbD, protein-disulfide reductase (EC 1.8.1.8)
NADH + H+ + d-biotin d-sulfoxide => H2O + NAD + BIOT (rxn08178; conditional)
  requires: Biotin sulfoxide reductase (EC 1.-.-.-) OR Biotin sulfoxide reductase OR Free methionine-(S)-sulfoxide reductase
NADPH + H+ + Ubiquinone-8 => NADP + Ubiquinol-8 (rxn08977; conditional)
  requires: NAD(P)H-quinone oxidoreductase chain K (EC 1.6.5.2) AND NAD(P)H-quinone oxidoreductase subunit 3 (EC 1.6.5.2) AND NAD(P)H-quinone oxidoreductase chain 5 (EC 1.6.5.2) AND NAD(P)H-quinone oxidoreductase chain J (EC 1.6.5.2) AND NAD(P)H-quinone oxidoreductase chain H (EC 1.6.5.2) AND NAD(P)H-quinone oxidoreductase chain I (EC 1.6.5.2)
0.5 O2 [cytosol] + 6 H+ [cytosol] + 2 Cytochrome c2+ [cytosol] => H2O [cytosol] + 4 H+ [extracellular] + 2 Cytochrome c3+ [cytosol] (rxn10043; conditional)
0.5 O2 [cytosol] + 4 H+ [cytosol] + mql7 [cytosol] => H2O [cytosol] + 4 H+ [extracellular] + Menaquinone 7 [cytosol] (rxn10046; conditional)
  requires: AA3-600 quinol oxidase subunit I AND AA3-600 quinol oxidase subunit IIII AND AA3-600 quinol oxidase subunit II AND AA3-600 quinol oxidase subunit IV
DMSO + Menaquinol 8 <=> H2O + Methyl sulfide + Menaquinone 8 (rxn08354; conditional)
  requires: Anaerobic dimethyl sulfoxide reductase chain C (EC 1.8.99.-) AND Anaerobic dimethyl sulfoxide reductase chain C (EC 1.8.5.3) AND Anaerobic dimethyl sulfoxide reductase chain C (EC 1.8.5.3), anchor subunit AND Anaerobic dimethyl sulfoxide reductase chain B (EC 1.8.99.-) AND Anaerobic dimethyl sulfoxide reductase chain B (EC 1.8.5.3), iron-sulfur binding subunit AND Anaerobic dimethyl sulfoxide reductase chain B (EC 1.8.5.3) AND Anaerobic dimethyl sulfoxide reductase chain A (EC 1.8.99.-) AND Anaerobic dimethyl sulfoxide reductase chain A (EC 1.8.5.3) AND Anaerobic dimethyl sulfoxide reductase chain A (EC 1.8.5.3), molybdopterin-binding domain
NADPH + H+ + Menaquinone 8 => NADP + Menaquinol 8 (rxn08978; conditional)
  requires: NAD(P)H-quinone oxidoreductase chain K (EC 1.6.5.2) AND NAD(P)H-quinone oxidoreductase subunit 3 (EC 1.6.5.2) AND NAD(P)H-quinone oxidoreductase chain 5 (EC 1.6.5.2) AND NAD(P)H-quinone oxidoreductase chain J (EC 1.6.5.2) AND NAD(P)H-quinone oxidoreductase chain H (EC 1.6.5.2) AND NAD(P)H-quinone oxidoreductase chain I (EC 1.6.5.2)
H+ + (CH3)3NO + Menaquinol 8 <=> H2O + (CH3)3N + Menaquinone 8 (rxn09313; conditional)
  requires: Trimethylamine-N-oxide reductase (EC 1.7.2.3), TorA OR Trimethylamine-N-oxide reductase (EC 1.6.6.9), TorA OR Trimethylamine-N-oxide reductase associated c-type cytochrome, TorY OR Trimethylamine-N-oxide reductase associated c-type cytochrome, TorC OR Trimethylamine-N-oxide reductase (EC 1.7.2.3), TorZ
NADH [cytosol] + 3 H+ [cytosol] + Menaquinone 8 [cytosol] => NAD [cytosol] + 2 H+ [extracellular] + Menaquinol 8 [cytosol] (rxn10123; conditional)
  requires: NADH-quinone oxidoreductase subunit 15 (EC 1.6.99.5) AND NADH-quinone oxidoreductase chain F 2 (EC 1.6.99.5) AND NAD(P)H-quinone oxidoreductase chain I (EC 1.6.5.2) AND NAD(P)H-quinone oxidoreductase chain K (EC 1.6.5.2) AND NAD(P)H-quinone oxidoreductase chain 5 (EC 1.6.5.2) AND NAD(P)H-quinone oxidoreductase chain J (EC 1.6.5.2) AND NAD(P)H-quinone oxidoreductase subunit 3 (EC 1.6.5.2) AND NAD(P)H-quinone oxidoreductase chain H (EC 1.6.5.2) AND NADH oxidase (EC 1.6.99.3)
DMSO + 2-Demethylmenaquinol 8 <=> H2O + Methyl sulfide + 2-Demethylmenaquinone 8 (rxn08356; conditional)
  requires: Anaerobic dimethyl sulfoxide reductase chain C (EC 1.8.99.-) AND Anaerobic dimethyl sulfoxide reductase chain C (EC 1.8.5.3) AND Anaerobic dimethyl sulfoxide reductase chain C (EC 1.8.5.3), anchor subunit AND Anaerobic dimethyl sulfoxide reductase chain B (EC 1.8.99.-) AND Anaerobic dimethyl sulfoxide reductase chain B (EC 1.8.5.3), iron-sulfur binding subunit AND Anaerobic dimethyl sulfoxide reductase chain B (EC 1.8.5.3) AND Anaerobic dimethyl sulfoxide reductase chain A (EC 1.8.99.-) AND Anaerobic dimethyl sulfoxide reductase chain A (EC 1.8.5.3) AND Anaerobic dimethyl sulfoxide reductase chain A (EC 1.8.5.3), molybdopterin-binding domain
NADPH + H+ + 2-Demethylmenaquinone 8 => NADP + 2-Demethylmenaquinol 8 (rxn08979; conditional)
  requires: NAD(P)H-quinone oxidoreductase chain K (EC 1.6.5.2) AND NAD(P)H-quinone oxidoreductase subunit 3 (EC 1.6.5.2) AND NAD(P)H-quinone oxidoreductase chain 5 (EC 1.6.5.2) AND NAD(P)H-quinone oxidoreductase chain J (EC 1.6.5.2) AND NAD(P)H-quinone oxidoreductase chain H (EC 1.6.5.2) AND NAD(P)H-quinone oxidoreductase chain I (EC 1.6.5.2)
H+ + (CH3)3NO + 2-Demethylmenaquinol 8 <=> H2O + (CH3)3N + 2-Demethylmenaquinone 8 (rxn09315; conditional)
  requires: Anaerobic dimethyl sulfoxide reductase chain C (EC 1.8.99.-) AND Anaerobic dimethyl sulfoxide reductase chain C (EC 1.8.5.3) AND Anaerobic dimethyl sulfoxide reductase chain C (EC 1.8.5.3), anchor subunit AND Anaerobic dimethyl sulfoxide reductase chain B (EC 1.8.99.-) AND Anaerobic dimethyl sulfoxide reductase chain B (EC 1.8.5.3), iron-sulfur binding subunit AND Anaerobic dimethyl sulfoxide reductase chain B (EC 1.8.5.3) AND Anaerobic dimethyl sulfoxide reductase chain A (EC 1.8.99.-) AND Anaerobic dimethyl sulfoxide reductase chain A (EC 1.8.5.3) AND Anaerobic dimethyl sulfoxide reductase chain A (EC 1.8.5.3), molybdopterin-binding domain
NADH [cytosol] + 3.8 H+ [cytosol] + 2-Demethylmenaquinone 8 [cytosol] <=> NAD [cytosol] + 2.8 H+ [extracellular] + 2-Demethylmenaquinol 8 [cytosol] (rxn10124; conditional)
  requires: NADH-quinone oxidoreductase subunit 15 (EC 1.6.99.5) AND NADH-quinone oxidoreductase chain F 2 (EC 1.6.99.5) AND NAD(P)H-quinone oxidoreductase chain I (EC 1.6.5.2) AND NAD(P)H-quinone oxidoreductase chain K (EC 1.6.5.2) AND NAD(P)H-quinone oxidoreductase chain 5 (EC 1.6.5.2) AND NAD(P)H-quinone oxidoreductase chain J (EC 1.6.5.2) AND NAD(P)H-quinone oxidoreductase subunit 3 (EC 1.6.5.2) AND NAD(P)H-quinone oxidoreductase chain H (EC 1.6.5.2) AND NADH oxidase (EC 1.6.99.3)